A KEGG ortholog group

Pathways
* Cytokine-cytokine receptor interaction (map04060)

Diseases
* H00108
* Autoimmune lymphoproliferative syndromes (ALPS)

Functional classification
* Cytokine receptors > TNF receptor family

This ortholog is tumor necrosis factor receptor superfamily member 6B.
KEGG ortholog K05143
Symbol: TNFRSF6B, DCR3

Genes in model organisms
* Homo sapiens (human): TNFRSF6B

References
* Grivennikov SI et al. Intracellular signals and events activated by cytokines of the tumor necrosis factor superfamily: From simple paradigms to complex mechanisms. Int Rev Cytol 252:129-61 (2006)
